octadecadienoate (n-C18:2) (cpd16888) in ModelSEED biochemistry

formula C18H31O2, charge -1

BiGG ocdcya

Formed in:
- H2O + Octadecynoyl-ACP <=> ACP + octadecadienoate (n-C18:2) (rxn13267)
- octadecadienoate (n-C18:2) [outside] <=> octadecadienoate (n-C18:2) [inside] (rxn13366)
- H2O + 0.005 1-Phosphatidyl-myo-inositol <=> 0.27 Palmitate + 0.5 sn-glycero-3-Phospho-1-inositol + 0.05 ocdca + 0.02 Decanoate + 0.06 ddca + 0.1 Myristic acid + 0.17 hexadecenoate + 0.24 octadecenoate + 0.09 octadecadienoate (n-C18:2) (rxn13381)
- H2O + 0.005 Lecithin <=> 0.27 Palmitate + 0.5 Glycerophosphocholine + 0.05 ocdca + 0.02 Decanoate + 0.06 ddca + 0.1 Myristic acid + 0.17 hexadecenoate + 0.24 octadecenoate + 0.09 octadecadienoate (n-C18:2) (rxn13382)
- H2O + 0.01 Triglyceride <=> 0.27 Palmitate + 0.05 ocdca + 0.02 Decanoate + 0.06 ddca + 0.1 Myristic acid + 0.01 1,2-Diacylglycerol, yeast-specific + 0.17 hexadecenoate + 0.24 octadecenoate + 0.09 octadecadienoate (n-C18:2) (rxn13401)
Consumed in:
- ATP + CoA + H+ + octadecadienoate (n-C18:2) <=> PPi + AMP + Octadecynoyl-CoA (rxn13271)